Model of the interaction mechanism between Mtb FadD13 and macrophage
Fatty acylCoA synthetase FadD13 regulates proinflammatory cytokine secretion dependent on the NF‐κB signalling pathway by binding to eEF1A1. Sha Wei, et al. Cell Microbiol. 2019 Dec;21(12):e13090. PMC6899955, F7

Model of the interaction mechanism between Mtb FadD13 and macrophage. When Mtb cells enter the phagosome in macrophage through endocytosis, the acidic condition induces FadD13 upregulation. Due to the cell membrane and the membrane of Mycobacterium‐containing vacuole have similar structure; we deduced that when Mtb enter the vacuole in macrophages, FadD13 is secreted, together with ESX‐1 and DIM, causing Mycobacterium‐containing vacuole membrane damage. However, this speculation needs to prove experimentally. This may help further to explain that FadD13 promotes Mtb to survive in macrophages. Simultaneously, the macrophage eEF1A1 binds with FadD13 in cytoplasm to prevent itself from degradation, allowing it to promote the activation of NF‐κB signalling pathway, so as to increase the production of proinflammatory cytokines

Automatic matches of the figure's words to Homo sapiens gene names (unchecked): ESX1, NFKBIA, EEF1A1, NCAPG2
